MNXR150867: dammarenediol-II,[reduced NADPH---hemoprotein reductase]:oxygen oxidoreductase (12beta-hydroxylating)

Reaction: dammarenediol-II + [Reduced NADPH---hemoprotein reductase] + O2 = (20S)-protopanaxadiol + [Oxidized NADPH---hemoprotein reductase] + H2O
Not balanced or not checked.
Compounds:
- dammarenediol-II (MNXM4560; chebi:62416), C30H52O2, charge 0, SMILES CC(C)=CCC[C@](C)(O)[C@H]1CC[C@]2(C)[C@@H]1CC[C@@H]1[C@@]3(C)CC[C@H](O)C(C)(C)[C@@H]3CC[C@]12C
- [Reduced NADPH---hemoprotein reductase] (MNXM728239; keggC:C03024)
- O2 (MNXM735438; chebi:15379), O2, charge 0, SMILES O=O
- (20S)-protopanaxadiol (MNXM727267; chebi:75950), C30H52O3, charge 0, SMILES CC(C)=CCC[C@](C)(O)[C@H]1CC[C@]2(C)[C@@H]1[C@H](O)C[C@@H]1[C@@]3(C)CC[C@H](O)C(C)(C)[C@@H]3CC[C@]12C
- [Oxidized NADPH---hemoprotein reductase] (MNXM729103; keggC:C03161)
- H2O (WATER; mnx:WATER), H2O, charge 0, SMILES [H]O[H]
EC numbers: 1.14.14.120 (dammarenediol 12-hydroxylase)

The same reaction in each source database:
- KEGG R10540 (dammarenediol-II,[reduced NADPH---hemoprotein reductase]:oxygen oxidoreductase (12beta-hydroxylating)): Dammarenediol-II + [Reduced NADPH---hemoprotein reductase] + Oxygen <=> Protopanaxadiol + [Oxidized NADPH---hemoprotein reductase] + H2O
